Causal activity model. Organism: Danio rerio.

1. activity of nfia [mutant phenotype: PMID 33973697]
   is causally upstream of or within axon development [mutant phenotype: PMID 33973697]

Gene products: nfia

Model: axon development enabled by nfia (D.rerio)